Influenza Viral RNA Transcription and Replication

Organism: Homo sapiens
Source: Reactome R-HSA-168273; GO: viral transcription (GO:0019083)

In the host cell nucleus, the viral negative-strand RNA (vRNA) serves as a template for the synthesis both of capped, polyadenylated viral messenger RNA and of full-length positive-strand RNA or complementary RNA (cRNA). The cRNA is associated with the same viral proteins as the vRNA. It serves as a template for the synthesis of new vRNA molecules, which in turn serve as a template for mRNA particularly early in infection, and cRNA. Viral RNA polymerase subunits (PB1, PB2, and PA) and nucleoprotein (NP) enter the host cell nucleus and catalyze all three of these reactions. During initial infection, these proteins enter the nucleus as part of the viral RNP complex. After the first round of viral mRNA synthesis (primary transcription) and translation, newly synthesized viral polymerase proteins and NP localize to the nucleus to catalyze further mRNA transcription and vRNA/cRNA replication. Late in the infection process, the synthesis of vRNA and nuclear export of newly synthesized vRNP (vRNA complexed with NP and viral polymerase) is increased relative to transcription (Krug, 1981; Braam, 1983; Kawakami, 1983; Huang, 1990; Cros, 2003; Fodor, 2004; Deng, 2005; Amorim, 2006; reviewed in Neumann, 2004; Engelhardt, 2006; Buolo, 2006).
References, PMID: 6616622, 6269803, 12921991, 6863242, 2214032, 15298169, 15956611, 16806605, 15308710, 16933365, 17081640

Part of: Influenza Infection
Sub-pathways:
- vRNP Assembly (followed by: Viral Messenger RNA Synthesis; cRNA Synthesis)
- Viral Messenger RNA Synthesis (followed by: Viral mRNA Translation)
- Viral mRNA Translation
- cRNA Synthesis (followed by: vRNA Synthesis)
- vRNA Synthesis

Genes (sub-pathways included) (141): AAAS, DNAJC3, FAU, GRSF1, GTF2F1, GTF2F2, HSP90AA1, IPO5, J01866, M11167, NDC1, NUP107, NUP133, NUP153, NUP155, NUP160, NUP188, NUP205, NUP210, NUP214, NUP35, NUP37, NUP42, NUP43, NUP50, NUP54, NUP58, NUP62, NUP85, NUP88, NUP93, NUP98, PARP1, POLR2A, POLR2B, POLR2C, POLR2D, POLR2E, POLR2F, POLR2G, POLR2H, POLR2I, POLR2J, POLR2K, POLR2L, POM121, POM121C, RAE1, RANBP2, RPL10, RPL10A, RPL10L, RPL11, RPL12, RPL13, RPL13A, RPL14, RPL15, RPL17, RPL18, RPL18A, RPL19, RPL21, RPL22, RPL22L1, RPL23, RPL23A, RPL24, RPL26, RPL26L1, RPL27, RPL27A, RPL28, RPL29, RPL3, RPL30, RPL31, RPL32, RPL34, RPL35, RPL35A, RPL36, RPL36A, RPL36AL, RPL37, RPL37A, RPL38, RPL39, RPL39L, RPL3L, RPL4, RPL41, RPL5, RPL6, RPL7, RPL7A, RPL8, RPL9, RPLP0, RPLP1, RPLP2, RPS10, RPS11, RPS12, RPS13, RPS14, RPS15, RPS15A, RPS16, RPS17, RPS18, RPS19, RPS2, RPS20, RPS21, RPS23, RPS24, RPS25, RPS26, RPS27, RPS27A, RPS27L, RPS28, RPS29, RPS3, RPS3A, RPS4X, RPS4Y1, RPS4Y2, RPS5, RPS6, RPS7, RPS8, RPS9, RPSA, SEC13, SEH1L, TPR, UBA52, V00589, X03205
Influenza A virus genes: NS, Unknown
Influenza A virus (A/Puerto Rico/8/1934(H1N1)) genes: HA, M, NA, NP, NS, PA, PB1, PB2